Curated chemical-gene interactions, Comparative Toxicogenomics Database
Organism: Homo sapiens

The compound results in increased activity of protein:
- CASP3 (PMID 18983836)

Effects on cell and tissue processes:
- benzyloxycarbonyl-valyl-alanyl-aspartic acid analog inhibits the reaction [the compound results in increased apoptotic DNA fragmentation], in HL-60 Cells (PMID 29966682)
- the compound results in increased apoptotic DNA fragmentation, in HL-60 Cells (PMID 29966682)
- benzyloxycarbonyl-valyl-alanyl-aspartic acid analog inhibits the reaction [the compound results in increased cell death], in HL-60 Cells (PMID 29966682)
- the compound results in increased cell death, in HL-60 Cells (PMID 29966682)
- benzyloxycarbonyl-valyl-alanyl-aspartic acid analog inhibits the reaction [the compound results in decreased cell growth], in HL-60 Cells (PMID 29966682)
- the compound results in decreased cell growth, in HL-60 Cells (PMID 29966682)
- benzyloxycarbonyl-valyl-alanyl-aspartic acid analog inhibits the reaction [the compound results in increased negative regulation of mitotic cell cycle], in HL-60 Cells (PMID 29966682)
- the compound results in increased negative regulation of mitotic cell cycle, in HL-60 Cells (PMID 29966682)
- the compound results in increased phosphatidylserine exposure on apoptotic cell surface, in HL-60 Cells (PMID 29966682)
- the compound results in decreased spermidine biosynthetic process, in HL-60 Cells (PMID 29966682)
- the compound results in decreased spermine biosynthetic process, in HL-60 Cells (PMID 29966682)

Compound: bisnaphthalimidopropylspermidine (MeSH C439296)
